Nono (non-POU-domain-containing, octamer binding protein)
Mus musculus, PhosphoSitePlus regulatory sites

Protein type: Nuclear receptor co-regulator; Nucleolus; RNA splicing; RNA-binding
UniProt: Q99K48

Modified sites with a known effect (1):
- T15 phosphorylation: NLEKQNHtPRKHHQH | function: molecular association, regulation | other binding: RNA (disrupted) | note: except G-rich RNA | PMID 21819346
